RHEA:19033: N-acylglucosamine 2-epimerase

Enzyme classification: EC 5.1.3.8, N-acylglucosamine 2-epimerase
Equation: an N-acyl-D-glucosamine = an N-acyl-D-mannosamine
Left side:
- an N-acyl-D-glucosamine [aldehydo-N-acyl-D-glucosamine]: CHEBI:17274; formula C7H12NO6R, charge 0; SMILES *C(=O)N[C@@H](C=O)[C@@H](O)[C@H](O)[C@H](O)CO
Right side:
- an N-acyl-D-mannosamine [N-acyl-D-mannosamine]: CHEBI:16062; formula C7H12NO6R, charge 0; SMILES *C(=O)N[C@@H](C=O)[C@H](O)[C@@H](O)[C@@H](O)CO
Reaction SMILES (left to right): *C(=O)N[C@@H](C=O)[C@@H](O)[C@H](O)[C@H](O)CO>>*C(=O)N[C@@H](C=O)[C@H](O)[C@@H](O)[C@@H](O)CO
Status: approved, chemically balanced.
Gene Ontology function: GO:0050121 N-acylglucosamine 2-epimerase activity
Cross-references: MetaCyc N-ACYLGLUCOSAMINE-2-EPIMERASE-RXN; KEGG R02652

Enzymes curated in Swiss-Prot (6 proteins, 6 organisms):
- Homo sapiens (Human): RENBP, N-acylglucosamine 2-epimerase (P51606; physiological direction left-to-right and right-to-left; experimental; PMID:10502668, PMID:12499362, PMID:9990133)
- Mus musculus (Mouse): Renbp, N-acylglucosamine 2-epimerase (P82343; physiological direction left-to-right and right-to-left; experimental; PMID:22692205)
- Sus scrofa (Pig): RENBP, N-acylglucosamine 2-epimerase (P17560; physiological direction left-to-right and right-to-left; experimental; PMID:8663114)
- Bos taurus (Bovine): RENBP, N-acylglucosamine 2-epimerase (Q2KIS1; physiological direction left-to-right and right-to-left; by similarity)
- Canis lupus familiaris (Dog) (Canis familiaris): RENBP, N-acylglucosamine 2-epimerase (O18921; physiological direction left-to-right and right-to-left; by similarity)
- Rattus norvegicus (Rat): Renbp, N-acylglucosamine 2-epimerase (P51607; physiological direction left-to-right and right-to-left; by similarity)

Literature: PMID:22692205, PMID:8663114
